Organism: Schizosaccharomyces pombe
Source: Gene Ontology annotations (PomBase)

Repressed targets (1):
- hsp90 (SPAC926.04c), Hsp90 chaperone: target of ATPase inhibitor activity, direct assay, PMID 23664927

Protein: sti1
Regulator gene: SPCC645.14c, chaperone activator Sti1
